CCL16
Organism: Mus musculus

Receptors in cell-cell communication lists:
1. Ccr1 (C-C chemokine receptor type 1): listed by Yuzwa 2016
2. Ccr2 (C-C chemokine receptor type 2): listed by Yuzwa 2016
3. Ccr5 (C-C chemokine receptor type 5): listed by Yuzwa 2016
4. Ccr8 (C-C chemokine receptor type 8): listed by Yuzwa 2016
5. Cxcr5 (C-X-C chemokine receptor type 5): listed by Yuzwa 2016
6. Hrh4 (Histamine H4 receptor): listed by Yuzwa 2016